Regulator: Dacinostat
Type: chemical
Organism: Homo sapiens
Identifier: CID:6445533

Targets:
1. Dacinostat (chemical) down-regulates the activity of HDAC1 by chemical inhibition. PMID 15171259